Organism: Xylella fastidiosa (strain Temecula1 / ATCC 700964)

Member: 3-deoxy-D-manno-octulosonic acid kinase, gene kdkA (PD_1213), UniProt Q87C81, EC 2.7.1.166
  an alpha-Kdo-(2->6)-lipid IVA + ATP = a 4-O-phospho-alpha-Kdo-(2->6)-lipid IVA + ADP + H(+) [RHEA:74271]
  Location: Cell inner membrane; Peripheral membrane protein; Cytoplasmic side
  Evidence for the pathway: by sequence model

Pathway: LPS core biosynthesis (bacterial outer membrane biogenesis) in Xylella fastidiosa (strain Temecula1 / ATCC 700964).
